EC 3.4.24.13: IgA-specific metalloendopeptidase (BRENDA) (part 3 of 3)

Protein in Ureaplasma urealyticum: ureaplasmas isolated from nonhuman hosts, feline, canine, avian or bovine do not cleave human IgA1 [Kapatais-Zoumbos 1985]; studied in [Spooner 1992]
Natural substrates and products in Ureaplasma urealyticum: the enzyme could play a role in the selective host specificity of mucosal pathogens [Kapatais-Zoumbos 1985]
Substrates and products in Ureaplasma urealyticum: immunoglobulin A1 + H2O -> oligopeptides derived from immunoglobulin A1 [Kapatais-Zoumbos 1985]; immunoglobulin A1 + H2O -> oligopeptides derived from immunoglobulin A1 (cleavage of peptide bond Pro235-Thr236; product: MW of the Fabalpha fragment is 28500 Da and the MW of the Fcalpha fragement is 33000 Da) [Spooner 1992]
Inhibitors (-) in Ureaplasma urealyticum: 3,4-dichloroisocoumarin [Spooner 1992]; diisopropylfluorophosphate [Spooner 1992]

Protein in Neisseria meningitidis serogroup B: studied in [Kotelnikova 2019]
Function in Neisseria meningitidis serogroup B: immunization of mice with recombinant IgA1 protease of Neisseria meningitidis or several structural derivatives thereof protects the animals infected with a variety of deadly pathogens, including Neissseria meningitidis serogroups A, B, and C and 3 serotypes of Streptococcus pneumonia. In sera of rabbits immunized with inactivated pneumococcal cultures, antibodies binding IgA1-protease from Neisseria meningitidis serogroup B are detected. Cross-reactive protection against meningococcal and pneumococcal infections in vivo [Kotelnikova 2019]
Cloning in Neisseria meningitidis serogroup B: recombinant expression of tagged IgA1 protease of Neisseria meningitidis or several structural derivatives thereof, recombinant IgA1pr from Neisseria meningitidis serogroup B strain B44/76 with the primary structure MA28-P1004LEH6 and its N-terminal fragment (protein I, ME135-H328LEH6), proteins II and III are fusion recombinant proteins containing three or two fragments from different regions of base molecule IgA1pr MA28-P1004LEH6. Protein II contains fragments from the N-terminal, central, and C-terminal regions of the base molecule MA28-P1004LEH6, protein III contains fragments from the N-terminal and C-terminal regions of the base molecule [Kotelnikova 2019]
Application in Neisseria meningitidis serogroup B: medicine (immunization of animals with IgA1pr MA28-P1004LEH6 or proteins I, II, III provides the formation of immunological memory and can protect against both meningococcal and a number of pneumococcal fatal infections. Protective properties of meningococcal IgA1pr MA28-P1004LEH6 and proteins I, II, III against pneumococci may be attributed to their conformational epitopes close in structure to epitopes of pneumococcal surface proteins. In the model of passive animal protection, sera from rabbits immunized with Streptococcus pneumoniae of different serotypes are shown to be capable of animal protection from infection with Neisseria meningitidis, at least serogroup B. Pneumococcal and meningococcal infections can cause a crossprotective effect. This makes meningococcal IgA1 proteases and their recombinant derivatives the potential components of polyvalent vaccines) [Kotelnikova 2019]
Names used in Neisseria meningitidis serogroup B: IgA1 protease [Kotelnikova 2019]; IgA1-protease [Kotelnikova 2019]; IgA1pr [Kotelnikova 2019]

Protein in Capnocytophaga ochracea: studied in [Frandsen 1987, Kilian 1983b, Frandsen 1997]
Natural substrates and products in Capnocytophaga ochracea: IgA1 proteases are the principal etiologic agents of bacterial meningitis, gonorrhoea and periodontal disease [Kilian 1983b]
Substrates and products in Capnocytophaga ochracea: immunoglobulin A1 + H2O -> oligopeptides derived from immunoglobulin A1 (enzyme cleaves the alpha-chain at the Pro223-Ser224 bond; product: Fcalpha fragment + Fabalpha fragment) [Frandsen 1987]; immunoglobulin A1 + H2O -> oligopeptides derived from immunoglobulin A1 [Kilian 1983b, Frandsen 1997]
Metals and ions in Capnocytophaga ochracea: metalloenzyme [Frandsen 1987]
Inhibitors (-) in Capnocytophaga ochracea: phenylmethylsulfonyl fluoride (no inhibition) [Frandsen 1997]

Protein in Streptococcus sanguinis ATCC 10556: iga (Q59986) [Choudary 2013]
Natural substrates and products in Streptococcus sanguinis ATCC 10556: Immunoglobulin A1 + H2O -> ? [Choudary 2013]
Substrates and products in Streptococcus sanguinis ATCC 10556: Dabcyl-gammaPRPPAPVFY-Edans + H2O -> Dabcyl-gammaPRPP + APVFY-Edans [Choudary 2013]; IQADVPSVPSNNEEIY + H2O -> IQADVP + SVPSNNEEIY [Choudary 2013]; LPRPPAPVFSY + H2O -> LPRP + PAPVFSY [Choudary 2013]; NIVVAPPSPQANQAEEY + H2O -> NIVVAPP + SPQANQAEEY [Choudary 2013]

Protein in Streptococcus infantis: E1M8Z5, F9PW76 [Bek-Thomsen 2012c]
Natural substrates and products in Streptococcus infantis: human immunoglobulin A1 + H2O -> immunoglobulin Fabalpha + immunoglobulin Fc [Bek-Thomsen 2012c]; Immunoglobulin A1 + H2O -> ? [Bek-Thomsen 2012c]; streptococcal immunglobulin A1 protease does not cleave porcine IgA [Bek-Thomsen 2012c]
Metals and ions in Streptococcus infantis: Zn2+ (zinc metalloprotease) [Bek-Thomsen 2012c]
Names used in Streptococcus infantis: IgA1 protease [Bek-Thomsen 2012c]

Protein in Capnocytophaga gingivalis: studied in [Frandsen 1987, Kilian 1983b]
Natural substrates and products in Capnocytophaga gingivalis: IgA1 proteases are the principal etiologic agents of bacterial meningitis, gonorrhoea and periodontal disease [Kilian 1983b]
Substrates and products in Capnocytophaga gingivalis: immunoglobulin A1 + H2O -> oligopeptides derived from immunoglobulin A1 (enzyme cleaves the alpha-chain at the Pro223-Ser224 bond; product: Fcalpha fragment + Fabalpha fragment) [Frandsen 1987]; immunoglobulin A1 + H2O -> oligopeptides derived from immunoglobulin A1 [Kilian 1983b]
Metals and ions in Capnocytophaga gingivalis: metalloenzyme [Frandsen 1987]

Protein in Prevotella buccae: studied in [Frandsen 1987, Kilian 1983b, Frandsen 1997]
Natural substrates and products in Prevotella buccae: IgA1 proteases are the principal etiologic agents of bacterial meningitis, gonorrhoea and periodontal disease [Kilian 1983b]
Substrates and products in Prevotella buccae: immunoglobulin A1 + H2O -> oligopeptides derived from immunoglobulin A1 (enzyme cleaves the alpha-chain at the Pro223-Ser224 bond; product: Fcalpha fragment + Fabalpha fragment) [Frandsen 1987]; immunoglobulin A1 + H2O -> oligopeptides derived from immunoglobulin A1 [Kilian 1983b, Frandsen 1997]
Inhibitors (-) in Prevotella buccae: Human serum (all or nearly all of the sera of 34 periodontally diseased and healthy individuals inhibit) [Frandsen 1997]

Protein in Capnocytophaga sputigena: studied in [Frandsen 1987, Kilian 1983b]
Substrates and products in Capnocytophaga sputigena: immunoglobulin A1 + H2O -> oligopeptides derived from immunoglobulin A1 (enzyme cleaves the alpha-chain at the Pro223-Ser224 bond; product: Fcalpha fragment + Fabalpha fragment) [Frandsen 1987]; immunoglobulin A1 + H2O -> oligopeptides derived from immunoglobulin A1 [Kilian 1983b]
Metals and ions in Capnocytophaga sputigena: metalloenzyme [Frandsen 1987]

Protein in Prevotella buccalis: studied in [Frandsen 1987, Frandsen 1997]
Substrates and products in Prevotella buccalis: immunoglobulin A1 + H2O -> oligopeptides derived from immunoglobulin A1 (enzyme cleaves the alpha-chain at the Pro223-Ser224 bond; product: Fcalpha fragment + Fabalpha fragment) [Frandsen 1987]; immunoglobulin A1 + H2O -> oligopeptides derived from immunoglobulin A1 [Frandsen 1997]
Inhibitors (-) in Prevotella buccalis: Human serum (a minor portion of the sera of 34 periodontally diseased and healthy individuals inhibit) [Frandsen 1997]

Protein in Prevotella loescheii / Prevotella oris: studied in [Kilian 1983b, Frandsen 1997]
Natural substrates and products in Prevotella loescheii / Prevotella oris: IgA1 proteases are the principal etiologic agents of bacterial meningitis, gonorrhoea and periodontal disease [Kilian 1983b]
Substrates and products in Prevotella loescheii / Prevotella oris: immunoglobulin A1 + H2O -> oligopeptides derived from immunoglobulin A1 [Kilian 1983b, Frandsen 1997]
Inhibitors (-) in Prevotella loescheii / Prevotella oris: Human serum (all or nearly all of the sera of 34 periodontally diseased and healthy individuals inhibit) [Frandsen 1997]

Protein in Streptococcus sanguinis SK1: studied in [Senior 2005]
Substrates and products in Streptococcus sanguinis SK1: IgA2-IgA1 half hinge + H2O -> ? (antibody with half of the IgA1 hinge region incorporated into the equivalent site in enzyme-resistant IgA2) [Senior 2005]; enzyme requires 12 or more appropriate amino acids between the Fab and Fc region to maintain a minimum critical distance between the scissile bond and the start of the Fc [Senior 2005]; no substrate: IgA2-IgA1 half hinge, an antibody with half of the IgA1 hinge region incorporated into the equivalent site in enzyme-resistant IgA2 [Senior 2005]

Protein in Streptococcus mitior: studied in [Plaut 1983, Kilian 1983b]
Natural substrates and products in Streptococcus mitior: IgA1 proteases are the principal etiologic agents of bacterial meningitis, gonorrhoea and periodontal disease [Kilian 1983b]
Substrates and products in Streptococcus mitior: immunoglobulin A1 + H2O -> oligopeptides derived from immunoglobulin A1 [Plaut 1983, Kilian 1983b]

Protein in Mycoplasma genitalium / Mycoplasma hominis / Mycoplasma pneumoniae: studied in [Kapatais-Zoumbos 1985]
Natural substrates and products in Mycoplasma genitalium / Mycoplasma hominis / Mycoplasma pneumoniae: the enzyme could play a role in the selective host specificity of mucosal pathogens [Kapatais-Zoumbos 1985]
Substrates and products in Mycoplasma genitalium / Mycoplasma hominis / Mycoplasma pneumoniae: immunoglobulin A1 + H2O -> oligopeptides derived from immunoglobulin A1 [Kapatais-Zoumbos 1985]

Protein in Haemophilus aegyptius: studied in [Kilian 1983a, Kilian 1983b]
Natural substrates and products in Haemophilus aegyptius: IgA1 proteases are the principal etiologic agents of bacterial meningitis, gonorrhoea and periodontal disease [Kilian 1983b]
Substrates and products in Haemophilus aegyptius: immunoglobulin A1 + H2O -> oligopeptides derived from immunoglobulin A1 [Kilian 1983a, Kilian 1983b]

Protein in Haemophilus parahaemolyticus: studied in [Kilian 1983b, Kornfeld 1981]
Natural substrates and products in Haemophilus parahaemolyticus: IgA1 proteases are the principal etiologic agents of bacterial meningitis, gonorrhoea and periodontal disease [Kilian 1983b]
Substrates and products in Haemophilus parahaemolyticus: immunoglobulin A1 + H2O -> oligopeptides derived from immunoglobulin A1 [Kilian 1983b, Kornfeld 1981]

Protein in Porphyromonas asaccharolytica / Porphyromonas gingivalis / Prevotella intermedia / Pseudomonas aeruginosa: studied in [Kilian 1983b]
Natural substrates and products in Porphyromonas asaccharolytica / Porphyromonas gingivalis / Prevotella intermedia / Pseudomonas aeruginosa: IgA1 proteases are the principal etiologic agents of bacterial meningitis, gonorrhoea and periodontal disease [Kilian 1983b]
Substrates and products in Porphyromonas asaccharolytica / Porphyromonas gingivalis / Prevotella intermedia / Pseudomonas aeruginosa: immunoglobulin A1 + H2O -> oligopeptides derived from immunoglobulin A1 [Kilian 1983b]

Protein in Prevotella denticola: studied in [Frandsen 1997]
Substrates and products in Prevotella denticola: immunoglobulin A1 + H2O -> oligopeptides derived from immunoglobulin A1 [Frandsen 1997]
Inhibitors (-) in Prevotella denticola: Human serum (a minor portion of the sera of 34 periodontally diseased and healthy individuals inhibit) [Frandsen 1997]

Protein in Streptococcus mutans: studied in [Tyler 1998]
Natural substrates and products in Streptococcus mutans: potential impotance of IgA proteases as an ecological determinant in the oral cavity and their role as a determinant of pathogenesis of pathogenic bacteria whose portal of entry is the mucosal surface [Tyler 1998]
Substrates and products in Streptococcus mutans: immunoglobulin A1 + H2O -> oligopeptides derived from immunoglobulin A1 [Tyler 1998]

Protein in Streptococcus pseudopneumoniae: studied in [Bek-Thomsen 2012c]
Natural substrates and products in Streptococcus pseudopneumoniae: Immunoglobulin A1 + H2O -> ? [Bek-Thomsen 2012c]
Names used in Streptococcus pseudopneumoniae: IgA1 protease [Bek-Thomsen 2012c]

Protein in Prevotella oralis / Prevotella veroralis: studied in [Frandsen 1987]
Substrates and products in Prevotella oralis / Prevotella veroralis: immunoglobulin A1 + H2O -> oligopeptides derived from immunoglobulin A1 (enzyme cleaves the alpha-chain at the Pro223-Ser224 bond; product: Fcalpha fragment + Fabalpha fragment) [Frandsen 1987]

Protein in no activity in Moraxella catarrhalis: studied in [McLeod 1986]
Organism in no activity in Moraxella catarrhalis: basonym: Branhamella catarrhalis [McLeod 1986]

Protein in Gemella haemolysans CCUG4815: iga (Q6TL30) [Takenouchi-Ohkubo 2006]
Substrates and products in Gemella haemolysans CCUG4815: human IgA1 + H2O -> ? [Takenouchi-Ohkubo 2006]

Protein in Streptococcus mitis SK564: iga (Q4U6L1) [Takenouchi-Ohkubo 2006]
Substrates and products in Streptococcus mitis SK564: human IgA1 + H2O -> ? [Takenouchi-Ohkubo 2006]

Protein in Streptococcus mitis SK609: iga (Q4U6L2) [Takenouchi-Ohkubo 2006]
Substrates and products in Streptococcus mitis SK609: human IgA1 + H2O -> ? [Takenouchi-Ohkubo 2006]

Protein in Streptococcus suis 05ZYS: serotype 2 [Zhang 2010]
Natural substrates and products in Streptococcus suis 05ZYS: immunoglobulin A1 + H2O -> oligopeptides derived from immunoglobulin A1 [Zhang 2010]

Protein in Haemophilus influenzae 2019: studied in [Murphy 2015]
Natural substrates and products in Haemophilus influenzae 2019: Immunoglobulin A1 + H2O -> ? [Murphy 2015]

Protein in Streptococcus infantis SK1302: E1M8Z5 [Bek-Thomsen 2012c]
Natural substrates and products in Streptococcus infantis SK1302: Immunoglobulin A1 + H2O -> ? [Bek-Thomsen 2012c]

Protein in Streptococcus infantis SK970: F9PW76 [Bek-Thomsen 2012c]
Natural substrates and products in Streptococcus infantis SK970: Immunoglobulin A1 + H2O -> ? [Bek-Thomsen 2012c]

Protein in Streptococcus mitis NCTC 12261: A0A380KVU2 [Bek-Thomsen 2012c]
Natural substrates and products in Streptococcus mitis NCTC 12261: Immunoglobulin A1 + H2O -> ? [Bek-Thomsen 2012c]

Protein in Streptococcus mitis SK1073: F9HE84 [Bek-Thomsen 2012c]
Natural substrates and products in Streptococcus mitis SK1073: Immunoglobulin A1 + H2O -> ? [Bek-Thomsen 2012c]

Protein in Streptococcus mitis SK1080: F9HP13 [Bek-Thomsen 2012c]
Natural substrates and products in Streptococcus mitis SK1080: Immunoglobulin A1 + H2O -> ? [Bek-Thomsen 2012c]

Protein in Streptococcus oralis SK141: iga (P96466) [Bek-Thomsen 2012c]
Natural substrates and products in Streptococcus oralis SK141: Immunoglobulin A1 + H2O -> ? [Bek-Thomsen 2012c]

Protein in Streptococcus pneumoniae PK81: iga (Q54875) [Bek-Thomsen 2012c]
Natural substrates and products in Streptococcus pneumoniae PK81: Immunoglobulin A1 + H2O -> ? [Bek-Thomsen 2012c]

Protein in Streptococcus pseudopneumoniae IS7493: studied in [Bek-Thomsen 2012c]
Natural substrates and products in Streptococcus pseudopneumoniae IS7493: Immunoglobulin A1 + H2O -> ? [Bek-Thomsen 2012c]

Protein in Streptococcus sanguinis ATCC 29667: A0A2X3VMP4 [Bek-Thomsen 2012c]
Natural substrates and products in Streptococcus sanguinis ATCC 29667: Immunoglobulin A1 + H2O -> ? [Bek-Thomsen 2012c]

Protein in Streptococcus sanguinis SK1057: F2BS82 [Bek-Thomsen 2012c]
Natural substrates and products in Streptococcus sanguinis SK1057: Immunoglobulin A1 + H2O -> ? [Bek-Thomsen 2012c]

Protein in Streptococcus sanguinis SK1087: F3SHU7 [Bek-Thomsen 2012c]
Natural substrates and products in Streptococcus sanguinis SK1087: Immunoglobulin A1 + H2O -> ? [Bek-Thomsen 2012c]

Protein in Streptococcus sanguinis SK115: F0I7T0 [Bek-Thomsen 2012c]
Natural substrates and products in Streptococcus sanguinis SK115: Immunoglobulin A1 + H2O -> ? [Bek-Thomsen 2012c]

Protein in Streptococcus sanguinis SK160: F0IUS4 [Bek-Thomsen 2012c]
Natural substrates and products in Streptococcus sanguinis SK160: Immunoglobulin A1 + H2O -> ? [Bek-Thomsen 2012c]

Protein in Streptococcus sanguinis SK330: F2C6A9 [Bek-Thomsen 2012c]
Natural substrates and products in Streptococcus sanguinis SK330: Immunoglobulin A1 + H2O -> ? [Bek-Thomsen 2012c]

Protein in Streptococcus sanguinis SK355: F3US40 [Bek-Thomsen 2012c]
Natural substrates and products in Streptococcus sanguinis SK355: Immunoglobulin A1 + H2O -> ? [Bek-Thomsen 2012c]

Protein in Streptococcus sanguinis SK36: iga (A3CMW3) [Bek-Thomsen 2012c]
Natural substrates and products in Streptococcus sanguinis SK36: Immunoglobulin A1 + H2O -> ? [Bek-Thomsen 2012c]

Protein in Streptococcus sanguinis SK408: F2CCY5 [Bek-Thomsen 2012c]
Natural substrates and products in Streptococcus sanguinis SK408: Immunoglobulin A1 + H2O -> ? [Bek-Thomsen 2012c]

Protein in Streptococcus sanguinis SK49: F3UXX0 [Bek-Thomsen 2012c]
Natural substrates and products in Streptococcus sanguinis SK49: Immunoglobulin A1 + H2O -> ? [Bek-Thomsen 2012c]

Protein in Streptococcus sanguinis SK72: F0I116, F0I1W6 [Bek-Thomsen 2012c]
Natural substrates and products in Streptococcus sanguinis SK72: Immunoglobulin A1 + H2O -> ? [Bek-Thomsen 2012c]

Protein in Neisseria meningitidis NMB: studied in [Vitovski 2007]

Protein in no activity in Streptococcus australis / no activity in Streptococcus cristatus / no activity in Streptococcus gordonii / no activity in Streptococcus oligofermentans / no activity in Streptococcus parasanguinis / no activity in Streptococcus peroris / no activity in Streptococcus suis: studied in [Bek-Thomsen 2012c]

Protein in Streptococcus suis DAT1 SC-19 / Streptococcus suis DAT1 ZYS: A0A0Z8E9X6 (isolated from the brain of a diseased piglet collected during the 2005 Sichuan outbreak in China that expressed MRP, EF, and SLY) [Fu 2016]

Protein in Neisseria meningitidis serogroup B B44/76: studied in [Kotelnikova 2019]

References:
[Plaut 1983] Plaut, A.G. The IgA1 proteases of pathogenic bacteria (1983), Annu. Rev. Microbiol., 37, 603-622.
[Frandsen 1987] Frandsen, E.V.G.; Reinholdt, J.; Kilian, M. Enzymatic and antigenic characterization of immunoglobulin A1 proteases from Bacteroides and Capnocytophaga spp. (1987), Infect. Immun., 55, 631-638.
[Kapatais-Zoumbos 1985] Kapatais-Zoumbos, K.; Chandler, D.K.F.; Barile, M.F. Survey of immunoglobulin A protease activity among selected species of Ureaplasma and Mycoplasma: specificity for host immunoglobulin A (1985), Infect. Immun., 47, 704-709.
[Kilian 1983a] Kilian, M.; Thomsen, B. Antigenic heterogeneity of immunoglobulin A1 proteases from encapsulated and non-encapsulated Haemophilus influenzae (1983), Infect. Immun., 42, 126-132.
[Kilian 1983b] Kilian, M.; Thomsen, B.; Petersen, T.E.; Bleeg, H.S. Occurrence and nature of bacterial IgA proteases (1983), Ann. N. Y. Acad. Sci., 409, 612-624.
[Kornfeld 1981] Kornfeld, S.J.; Plaut, A.G. Secretory immunity and the bacterial IgA proteases (1981), Rev. Infect. Dis., 3, 521-534.
[Frandsen 1997] Frandsen, E.V.G.; Kjeldsen, M.; Kilian, M. Inhibition of Prevotella and Capnocytophaga immunoglobulin A1 proteases by human serum (1997), Clin. Diagn. Lab. Immunol., 4, 458-464.
[Spooner 1992] Spooner, R.K.; Russell, W.C.; Thirkell, D. Characterization of the immunoglobulin A protease of Ureaplasma urealyticum (1992), Infect. Immun., 60, 2544-2546.
[Tyler 1998] Tyler, B.M.; Cole, M.F. Effect of IgA1 protease on the ability of secretory IgA1 antibodies to inhibit the adherence of Streptococcus mutans (1998), Microbiol. Immunol., 42, 503-508.
[McLeod 1986] McLeod, D.T.; Croughan, M.J.; Brettle, R.P.; Calder, M.A. Lack of immunoglobulin A1 protease production by Branhamella catarrhalis (1986), Infect. Immun., 52, 631-632.
[Senior 2005] Senior, B.W.; Woof, J.M. The influences of hinge length and composition on the susceptibility of human IgA to cleavage by diverse bacterial IgA1 proteases (2005), J. Immunol., 174, 7792-7799.
[Vitovski 2007] Vitovski, S.; Sayers, J.R. Relaxed cleavage specificity of an immunoglobulin A1 protease from Neisseria meningitidis (2007), Infect. Immun., 75, 2875-2885.
[Takenouchi-Ohkubo 2006] Takenouchi-Ohkubo, N.; Mortensen, L.M.; Drasbek, K.R.; Kilian, M.; Poulsen, K. Horizontal transfer of the immunoglobulin A1 protease gene (iga) from Streptococcus to Gemella haemolysans (2006), Microbiology, 152, 2171-2180.
[Zhang 2010] Zhang, A.; Mu, X.; Chen, B.; Liu, C.; Han, L.; Chen, H.; Jin, M. Identification and characterization of IgA1 protease from Streptococcus suis (2010), Vet. Microbiol., 140, 171-175.
[Choudary 2013] Choudary, S.K.; Qiu, J.; Plaut, A.G.; Kritzer, J.A. Versatile substrates and probes for IgA1 protease activity (2013), ChemBioChem, 14, 2007-2012.
[Murphy 2015] Murphy, T.F.; Kirkham, C.; Jones, M.M.; Sethi, S.; Kong, Y.; Pettigrew, M.M. Expression of IgA proteases by Haemophilus influenzae in the respiratory tract of adults with chronic obstructive pulmonary disease (2015), J. Infect. Dis., 212, 1798-1805.
[Bek-Thomsen 2012c] Bek-Thomsen, M.; Poulsen, K.; Kilian, M. Occurrence and evolution of the paralogous zinc metalloproteases IgA1 protease, ZmpB, ZmpC, and ZmpD in Streptococcus pneumoniae and related commensal species (2012), mBio, 3, e00303.
[Fu 2016] Fu, L.; Zhao, J.; Lin, L.; Zhang, Q.; Xu, Z.; Han, L.; Xie, C.; Zhou, R.; Jin, M.; Zhang, A. Characterization of IgA1 protease as a surface protective antigen of Streptococcus suis serotype 2 (2016), Microbes Infect., 18, 285-289 .
[Kotelnikova 2019] Kotelnikova, O.; Alliluev, A.; Zinchenko, A.; Zhigis, L.; Prokopenko, Y.; Nokel, E.; Razgulyaeva, O.; Zueva, V.; Tokarskaya, M.; Yastrebova, N.; Gordeeva, E.; Melikhova, T.; Kaliberda, E.; Rumsh, L. Protective potency of recombinant meningococcal IgA1 protease and its structural derivatives upon animal invasion with meningococcal and pneumococcal infections (2019), Microbes Infect., 21, 336-340 .